Reaction: 1-18:2(9Z,12Z)-2-lysophosphatidylethanolamine (MNXM1091656) + octadecanoyl-CoA (MNXM1104352) = Phosphatidylethanolamine(18:2(9Z,12Z)/18:0) (MNXM1093891) + CoA (MNXM727276)
Not balanced or not checked.
Compounds:
- 1-18:2(9Z,12Z)-2-lysophosphatidylethanolamine (MNXM1091656; biggM:1agpe182)
- octadecanoyl-CoA (MNXM1104352; chebi:57394), C39H66N7O17P3S, charge -4, SMILES CCCCCCCCCCCCCCCCCC(=O)SCCNC(=O)CCNC(=O)[C@H](O)C(C)(C)COP(=O)([O-])OP(=O)([O-])OC[C@H]1O[C@@H](N2C=NC3=C2N=CN=C3N)[C@H](O)[C@@H]1OP(=O)([O-])[O-]
- Phosphatidylethanolamine(18:2(9Z,12Z)/18:0) (MNXM1093891; biggM:pe182n6180)
- CoA (MNXM727276; chebi:57287), C21H32N7O16P3S, charge -4, SMILES CC(C)(COP(=O)([O-])OP(=O)([O-])OC[C@H]1O[C@@H](N2C=NC3=C2N=CN=C3N)[C@H](O)[C@@H]1OP(=O)([O-])[O-])[C@@H](O)C(=O)NCCC(=O)NCCS

The same reaction in each source database:
- BiGG: Coenzyme A + Phosphatidylethanolamine(18:2(9Z,12Z)/18:0) = Octadecanoyl-coa + 1-18:2(9Z,12Z)-2-lysophosphatidylethanolamine

Names: 2-lysophosphatidylethanolamine O-acyl transferase (18:2(9Z,12Z)/18:0)

Source identifiers: BiGG LPEAT_LNA_STC_sn2_c
MetaNetX MNXR159392
